Trinitrobenzenesulfonic Acid (part 1 of 2)
Mus musculus, Comparative Toxicogenomics Database, MeSH D014302

Trinitrobenzenesulfonic Acid results in increased expression of mRNA:
- Actb, Agr2, Ak3, Akap9, Aldh1a3, Amy2a5, Anxa1, Anxa8, Apbb1ip, Arg1, Arg2, Art2a, Atp4a, Basp1, Bcl2a1b, C1qb, C1qc, C3, C4bp, Ca3, Cat, Ccl2, Ccl7, Ccl9, Ccnb1, Ccr2, Cd14, Cd53, Cd55b, Cd79a, Cdr2, Ceacam10, Cel, Cela2a, Cfh, Chi3l1, Col1a1, Col1a2, Col4a1, Crisp3, Ctsc, Cxcl1, Cxcl5, Cxcl9, Defa5, Dsg2, Eif4ebp2, Ephb3, Gabbr1, Gbp2, Gbp3, Gch1, H2-Aa, H2-Ea, Hbb-b2, Hmgcr, Hoxd13, Ido1, Ifi202b, Ifi204, Ifi47, Ifit1, Ifit2, Ifitm3, Igfbp5, Ighg, Igh-VJ558, Igtp, Iigp1, Il1rl1, Isg15, L1cam, Lama3, Lcn2, Lilrb4a, Lox, Lrg1, Lst1, Lum, Ly6a, Ly86, Lyz1, Manf, Marcksl1, Mcpt1, Mcpt2, Mcptl, Me1, Mgp, Mki67, Mmp12, Mmp15, Ifi211, Mrc1, Mrm3, Ms4a6b, Nucb2, Or2h1, Or2h1b, Or2h2, Or2h2c, Or2i1, Osmr, Pdia3, Pklr, Pla2g12a, Pla2g2a, Pla2g7, Pnliprp1, Prss1, Prss2, Prss3, Psme3, Ptprc, Rbp1, Rdh16, Reg2, Reg3b, Reg3g, Rnase1, Rngtt, S100a8, S100a9, Saa3, Scd1, Selenow, Serpinb5, Shbg, Slc4a4, Slfn4, Smc2, Spp1, Srgn, Stat1, Stim1, Tac1, Tgtp1, Thbd, Timp1, Trbv31, Trim30a, Try10, Tyrobp, Ubd, Vcam1, Wfdc18, Zfp36l2 (PMID 17982090)
- Arhgdib, Bcl3, Bgn, C4b, Capg, Cd47, Cebpb, Chil3, Clca4a, Col4a2, Col5a1, Col5a2, Csf2rb, Ctla2a, Emb, Fbln2, Fcgr4, Fn1, Fpr3, Fstl1, Gda, Ggta1, Grb10, Grem1, Hebp2, Hspb7, Icam1, Igf1, Igfbp4, Itm2a, Lbp, Lcp1, Lgmn, Pirb, Madcam1, Mmp14, Mmp2, Msn, Pdpn, Pgs1, Plod2, Ptpro, Ptx3, Reg3a, Reg3d, Retnlb, SERPINA3, Serpine2, Slpi, Srm, Sulf2, Tgm2, Thbs1, Thy1, Tnc, Trim15, Vcan (PMID 18200517)
- Ccr5, Cx3cl1, Cxcl12, Cxcl13, Cxcl14, Cxcr2, Il12a, Il18, Il1b, Il4 (PMID 15973123)
- Cxcl2, Ifnb1, Il12b, Il17a, Il23a, Il6 (PMID 17375199)
- Ifng, Il10, Il2, Nos2, Ptgs2, Tnf (PMID 11717450)
- Ccn2, Tgfb1 (PMID 25740948)
- Maf, Mir155 (PMID 24066068)
- Mir29a, Mir29b-1 (PMID 25277410)
- Ccn4 (PMID 19238344)
- Nod2 (PMID 22147983)
- Sparc (PMID 17994277)
- Tjp2 (PMID 25307695)
- Trpm8 (PMID 23596210)
- Trpv4 (PMID 22882778)
- Vegfa (PMID 25307345)
- Vim (PMID 20889569)

Trinitrobenzenesulfonic Acid results in decreased expression of mRNA:
- Apob, Atoh1, Bglap2, Bglap3, Bpnt2, CES3, Cfd, Chkb, Clca1, Ctrb1, Cyp3a13, D12Ertd123e, D17H6S56E-5, Defa25, Defa29, Dnaaf5, Erv4, Fabp2, Gdpd3, Gsn, Gstm2, Ifi27, Moxd2, Otud4, Pck1, Rmnd1, Rprm, Slc1a1, Slc20a1, Slc26a2, Sult1a1, Tgm3, Txndc16, Ube2w, Wdr48, Zc3h11a (PMID 17982090)
- Abcb1b, Akap6, Arhgap24, Ces1g, Got1l1, Maoa, Mrpl47, Nmt2, Phox2a, Rreb1, Slc30a10, Smpx, Tmt1a, Ugt2b5 (PMID 18200517)
- Il6, Muc2, Pomc, Ptgs2, Tgfb1, Tgfb2 (PMID 25307695)
- Nr1h4, Nr1i2, Pparg (PMID 21829567)
- Ocln, Tjp1 (PMID 22147983)

Trinitrobenzenesulfonic Acid results in increased expression of protein:
- Ccl2, Ccl4, Csf3, Cxcl1, Cxcl10, Il12b, Il15, Il1a (PMID 23596210)
- Bax, Bcl2l11, Fasl, Mapk9, Trp53 (PMID 22427801)
- Ccl3, Ifng, Mpo (PMID 21599020)
- Il1b, Tlr4, Tnf (PMID 19597321)
- Igf1, Tgfb1 (PMID 20889569)
- Il6, Ptgs2 (PMID 19956958)
- Cd44 (PMID 11717450)
- Il17a (PMID 23027085)
- Maf (PMID 24066068)
- Nod2 (PMID 22147983)
- Nos2 (PMID 20923188)
- Vwf (PMID 25307345)

Trinitrobenzenesulfonic Acid results in decreased expression of protein:
- Bglap, Kl, Tnfsf11 (PMID 23747339)
- Cldn1, Ocln, Tjp1 (PMID 22849695)
- Il10 (PMID 22060784)
- Nr1h4 (PMID 21829567)
- Tes (PMID 39237074)

Trinitrobenzenesulfonic Acid results in increased expression of:
- Ifng, Tlr4, Tnf (PMID 20136961)
- Scn10a (PMID 15205116)

Trinitrobenzenesulfonic Acid results in increased phosphorylation of protein:
- Mapk8 (PMID 39237074)
- Rela (PMID 19597321)
- Stat3 (PMID 25740948)

Trinitrobenzenesulfonic Acid results in increased activity of protein:
- Mpo (PMID 17375199)

Interactions in context:
- Curcumin inhibits the reaction [Trinitrobenzenesulfonic Acid results in decreased expression of ABCB1 mRNA] (PMID 18200517)
- [Tetrachlorodibenzodioxin results in increased activity of AHR protein] which results in decreased susceptibility to Trinitrobenzenesulfonic Acid (PMID 21131560)
- Curcumin inhibits the reaction [Trinitrobenzenesulfonic Acid results in decreased expression of AKAP6 mRNA] (PMID 18200517)
- Curcumin inhibits the reaction [Trinitrobenzenesulfonic Acid results in decreased expression of ARHGAP24 mRNA] (PMID 18200517)
- Curcumin inhibits the reaction [Trinitrobenzenesulfonic Acid results in increased expression of ARHGDIB mRNA] (PMID 18200517)
- D-JNKI-1 inhibits the reaction [Trinitrobenzenesulfonic Acid results in increased activity of BAX protein] (PMID 22427801)
- D-JNKI-1 inhibits the reaction [Trinitrobenzenesulfonic Acid results in increased activity of BCL2L11 protein] (PMID 22427801)
- D-JNKI-1 inhibits the reaction [[Trinitrobenzenesulfonic Acid results in increased expression of MAPK9 protein] promotes the reaction [BCL2L11 protein binds to MAPK9 protein]] (PMID 22427801)
- [Trinitrobenzenesulfonic Acid results in increased expression of MAPK9 protein] promotes the reaction [BCL2L11 protein binds to MAPK9 protein] (PMID 22427801)
- Curcumin inhibits the reaction [Trinitrobenzenesulfonic Acid results in increased expression of BCL3 mRNA] (PMID 18200517)
- Curcumin inhibits the reaction [Trinitrobenzenesulfonic Acid results in increased expression of BGN mRNA] (PMID 18200517)
- Curcumin inhibits the reaction [Trinitrobenzenesulfonic Acid results in increased expression of C1QB mRNA] (PMID 18200517)
- Curcumin inhibits the reaction [Trinitrobenzenesulfonic Acid results in increased expression of C3 mRNA] (PMID 18200517)
- Curcumin inhibits the reaction [Trinitrobenzenesulfonic Acid results in increased expression of C4B mRNA] (PMID 18200517)
- Curcumin inhibits the reaction [Trinitrobenzenesulfonic Acid results in increased expression of CAPG mRNA] (PMID 18200517)
- D-JNKI-1 inhibits the reaction [Trinitrobenzenesulfonic Acid results in increased activity of CASP3 protein] (PMID 22427801)
- Trinitrobenzenesulfonic Acid results in increased cleavage of and results in increased activity of CASP3 protein (PMID 22427801)
- icilin inhibits the reaction [Trinitrobenzenesulfonic Acid results in increased expression of CCL2 protein] (PMID 23596210)
- [cholan-2,3,24-tryl-2,3,24-trisulfate binds to and results in increased activity of NR1I2 protein] inhibits the reaction [Trinitrobenzenesulfonic Acid results in increased expression of CCL3 protein] (PMID 21599020)
- cholan-2,3,24-tryl-2,3,24-trisulfate inhibits the reaction [Trinitrobenzenesulfonic Acid results in increased expression of CCL3 protein] (PMID 21599020)
- icilin inhibits the reaction [Trinitrobenzenesulfonic Acid results in increased expression of CCL3 protein] (PMID 23596210)
- [Rifaximin binds to and results in increased activity of NR1I2 protein] inhibits the reaction [Trinitrobenzenesulfonic Acid results in increased expression of CCL3 protein] (PMID 21599020)
- Rifaximin inhibits the reaction [Trinitrobenzenesulfonic Acid results in increased expression of CCL3 protein] (PMID 21599020)
- icilin inhibits the reaction [Trinitrobenzenesulfonic Acid results in increased expression of CCL4 protein] (PMID 23596210)
- stattic inhibits the reaction [Trinitrobenzenesulfonic Acid results in increased expression of CCN2 mRNA] (PMID 25740948)
- NOS2 gene mutant form inhibits the reaction [Trinitrobenzenesulfonic Acid results in increased expression of CCN4 mRNA] (PMID 19238344)
- seryl-leucyl-isoleucyl-glycyl--arginyl-leucinamide inhibits the reaction [Trinitrobenzenesulfonic Acid results in increased expression of CD44 protein] (PMID 11717450)
- Curcumin inhibits the reaction [Trinitrobenzenesulfonic Acid results in increased expression of CD47 mRNA] (PMID 18200517)
- Curcumin inhibits the reaction [Trinitrobenzenesulfonic Acid results in increased expression of CEBPB mRNA] (PMID 18200517)
- Curcumin inhibits the reaction [Trinitrobenzenesulfonic Acid results in decreased expression of CES1 mRNA] (PMID 18200517)
- Curcumin inhibits the reaction [Trinitrobenzenesulfonic Acid results in decreased expression of CES3 mRNA] (PMID 18200517)
- Curcumin inhibits the reaction [Trinitrobenzenesulfonic Acid results in increased expression of CHIL3 mRNA] (PMID 18200517)
- Curcumin inhibits the reaction [Trinitrobenzenesulfonic Acid results in increased expression of CLCA4A mRNA] (PMID 18200517)
- ginsenoside Re inhibits the reaction [Trinitrobenzenesulfonic Acid results in decreased expression of CLDN1 protein] (PMID 22849695)
- TES protein inhibits the reaction [Trinitrobenzenesulfonic Acid results in decreased expression of CLDN1 protein] (PMID 39237074)
- stattic inhibits the reaction [Trinitrobenzenesulfonic Acid results in increased expression of COL1A1 mRNA] (PMID 25740948)
- 6-diphenylmethyl-5-(5-isopropyl-2-methoxybenzylamino)-1-azabicyclo(2.2.2)octane-3-carboxylic acid inhibits the reaction [Trinitrobenzenesulfonic Acid results in increased expression of COL1A2 mRNA] (PMID 20889569)
- Curcumin inhibits the reaction [Trinitrobenzenesulfonic Acid results in increased expression of COL1A2 mRNA] (PMID 18200517)
- TACR1 gene mutant form inhibits the reaction [Trinitrobenzenesulfonic Acid results in increased expression of COL1A2 mRNA] (PMID 20889569)
- Curcumin inhibits the reaction [Trinitrobenzenesulfonic Acid results in increased expression of COL4A1 mRNA] (PMID 18200517)
- Curcumin inhibits the reaction [Trinitrobenzenesulfonic Acid results in increased expression of COL4A2 mRNA] (PMID 18200517)
- Curcumin inhibits the reaction [Trinitrobenzenesulfonic Acid results in increased expression of COL5A1 mRNA] (PMID 18200517)
- Curcumin inhibits the reaction [Trinitrobenzenesulfonic Acid results in increased expression of COL5A2 mRNA] (PMID 18200517)
- Curcumin inhibits the reaction [Trinitrobenzenesulfonic Acid results in increased expression of CSF2RB mRNA] (PMID 18200517)
- Curcumin inhibits the reaction [Trinitrobenzenesulfonic Acid results in increased expression of CTLA2A mRNA] (PMID 18200517)
- icilin inhibits the reaction [Trinitrobenzenesulfonic Acid results in increased expression of CXCL1 protein] (PMID 23596210)
- Curcumin inhibits the reaction [Trinitrobenzenesulfonic Acid results in increased expression of CXCL2 mRNA] (PMID 18200517)
- [cholan-2,3,24-tryl-2,3,24-trisulfate co-treated with Trinitrobenzenesulfonic Acid] results in increased expression of CYP3A11 mRNA (PMID 21599020)
- [Rifaximin co-treated with Trinitrobenzenesulfonic Acid] results in increased expression of CYP3A11 mRNA (PMID 21599020)
- Curcumin inhibits the reaction [Trinitrobenzenesulfonic Acid results in increased expression of EMB mRNA] (PMID 18200517)
- D-JNKI-1 inhibits the reaction [Trinitrobenzenesulfonic Acid results in increased activity of FASL protein] (PMID 22427801)
- Curcumin inhibits the reaction [Trinitrobenzenesulfonic Acid results in increased expression of FBLN2 mRNA] (PMID 18200517)
- Curcumin inhibits the reaction [Trinitrobenzenesulfonic Acid results in increased expression of FCGR3A mRNA] (PMID 18200517)
- Curcumin inhibits the reaction [Trinitrobenzenesulfonic Acid results in increased expression of FN1 mRNA] (PMID 18200517)
- Curcumin inhibits the reaction [Trinitrobenzenesulfonic Acid results in increased expression of FPR3 mRNA] (PMID 18200517)
- Curcumin inhibits the reaction [Trinitrobenzenesulfonic Acid results in increased expression of FSTL1 mRNA] (PMID 18200517)
- Curcumin inhibits the reaction [Trinitrobenzenesulfonic Acid results in increased expression of GDA mRNA] (PMID 18200517)
- Curcumin inhibits the reaction [Trinitrobenzenesulfonic Acid results in increased expression of GGTA1 mRNA] (PMID 18200517)
- Curcumin inhibits the reaction [Trinitrobenzenesulfonic Acid results in decreased expression of GOT1L1 mRNA] (PMID 18200517)
- Curcumin inhibits the reaction [Trinitrobenzenesulfonic Acid results in increased expression of GRB10 mRNA] (PMID 18200517)
- Curcumin inhibits the reaction [Trinitrobenzenesulfonic Acid results in increased expression of GREM1 mRNA] (PMID 18200517)
- Curcumin inhibits the reaction [Trinitrobenzenesulfonic Acid results in decreased expression of GSN mRNA] (PMID 18200517)
- Curcumin inhibits the reaction [Trinitrobenzenesulfonic Acid results in increased expression of HEBP2 mRNA] (PMID 18200517)
- Curcumin inhibits the reaction [Trinitrobenzenesulfonic Acid results in increased expression of HSPB7 mRNA] (PMID 18200517)
- Curcumin inhibits the reaction [Trinitrobenzenesulfonic Acid results in increased expression of ICAM1 mRNA] (PMID 18200517)
- [cholan-2,3,24-tryl-2,3,24-trisulfate binds to and results in increased activity of NR1I2 protein] inhibits the reaction [Trinitrobenzenesulfonic Acid results in increased expression of IFNG protein] (PMID 21599020)
- cholan-2,3,24-tryl-2,3,24-trisulfate inhibits the reaction [Trinitrobenzenesulfonic Acid results in increased expression of IFNG protein] (PMID 21599020)
- dai-kenchu-to inhibits the reaction [Trinitrobenzenesulfonic Acid results in increased expression of IFNG] (PMID 21122500)
- Minocycline inhibits the reaction [Trinitrobenzenesulfonic Acid results in increased expression of IFNG mRNA] (PMID 19285099)
- [Rifaximin binds to and results in increased activity of NR1I2 protein] inhibits the reaction [Trinitrobenzenesulfonic Acid results in increased expression of IFNG protein] (PMID 21599020)
- Rifaximin inhibits the reaction [Trinitrobenzenesulfonic Acid results in increased expression of IFNG protein] (PMID 21599020)
- seryl-leucyl-isoleucyl-glycyl--arginyl-leucinamide inhibits the reaction [Trinitrobenzenesulfonic Acid results in increased expression of IFNG mRNA] (PMID 11717450)
- sinomenine inhibits the reaction [Trinitrobenzenesulfonic Acid results in increased expression of IFNG mRNA] (PMID 24066068)
- sinomenine inhibits the reaction [Trinitrobenzenesulfonic Acid results in increased expression of IFNG protein] (PMID 24066068)
- 6-diphenylmethyl-5-(5-isopropyl-2-methoxybenzylamino)-1-azabicyclo(2.2.2)octane-3-carboxylic acid inhibits the reaction [Trinitrobenzenesulfonic Acid results in increased expression of IGF1 protein] (PMID 20889569)
- Curcumin inhibits the reaction [Trinitrobenzenesulfonic Acid results in increased expression of IGF1 mRNA] (PMID 18200517)
- TACR1 gene mutant form inhibits the reaction [Trinitrobenzenesulfonic Acid results in increased expression of IGF1 protein] (PMID 20889569)
- Curcumin inhibits the reaction [Trinitrobenzenesulfonic Acid results in increased expression of IGFBP4 mRNA] (PMID 18200517)
- Curcumin inhibits the reaction [Trinitrobenzenesulfonic Acid results in increased expression of IGFBP5 mRNA] (PMID 18200517)
- [cholan-2,3,24-tryl-2,3,24-trisulfate co-treated with Trinitrobenzenesulfonic Acid] results in increased expression of IL10 protein (PMID 21599020)
- [Rifaximin co-treated with Trinitrobenzenesulfonic Acid] results in increased expression of IL10 protein (PMID 21599020)
- seryl-leucyl-isoleucyl-glycyl--arginyl-leucinamide inhibits the reaction [Trinitrobenzenesulfonic Acid results in increased expression of IL10 mRNA] (PMID 11717450)
- soyasaponin Ab inhibits the reaction [Trinitrobenzenesulfonic Acid results in decreased expression of IL10 protein] (PMID 22060784)
- icilin inhibits the reaction [Trinitrobenzenesulfonic Acid results in increased expression of IL12B protein] (PMID 23596210)
- IL12B protein results in decreased susceptibility to Trinitrobenzenesulfonic Acid (PMID 11782017)
- icilin inhibits the reaction [Trinitrobenzenesulfonic Acid results in increased expression of IL1A protein] (PMID 23596210)
- Anisomycin inhibits the reaction [TES protein inhibits the reaction [Trinitrobenzenesulfonic Acid results in increased expression of IL1B mRNA]] (PMID 39237074)
- Anisomycin inhibits the reaction [TES protein inhibits the reaction [Trinitrobenzenesulfonic Acid results in increased expression of IL1B protein]] (PMID 39237074)
- Curcumin inhibits the reaction [Trinitrobenzenesulfonic Acid results in increased expression of IL1B mRNA] (PMID 18200517)
- Dexamethasone inhibits the reaction [Trinitrobenzenesulfonic Acid results in increased expression of IL1B mRNA] (PMID 25307695)
- Huangqin-Tang inhibits the reaction [Trinitrobenzenesulfonic Acid results in increased expression of IL1B mRNA] (PMID 25576893)
- lancemaside A inhibits the reaction [Trinitrobenzenesulfonic Acid results in increased expression of IL1B protein] (PMID 19956958)
- soyasaponin Ab inhibits the reaction [Trinitrobenzenesulfonic Acid results in increased expression of IL1B protein] (PMID 22060784)
- soyasaponin I inhibits the reaction [Trinitrobenzenesulfonic Acid results in increased expression of IL1B protein] (PMID 20923188)
- Sulfasalazine inhibits the reaction [Trinitrobenzenesulfonic Acid results in increased expression of IL1B mRNA] (PMID 25576893)
- Sulfasalazine inhibits the reaction [Trinitrobenzenesulfonic Acid results in increased expression of IL1B protein] (PMID 19956958)
- TES protein inhibits the reaction [Trinitrobenzenesulfonic Acid results in increased expression of IL1B mRNA] (PMID 39237074)
- TES protein inhibits the reaction [Trinitrobenzenesulfonic Acid results in increased expression of IL1B protein] (PMID 39237074)
- seryl-leucyl-isoleucyl-glycyl--arginyl-leucinamide inhibits the reaction [Trinitrobenzenesulfonic Acid results in increased expression of IL2 mRNA] (PMID 11717450)
- Anisomycin inhibits the reaction [TES protein inhibits the reaction [Trinitrobenzenesulfonic Acid results in increased expression of IL6 mRNA]] (PMID 39237074)
- Anisomycin inhibits the reaction [TES protein inhibits the reaction [Trinitrobenzenesulfonic Acid results in increased expression of IL6 protein]] (PMID 39237074)
- Curcumin inhibits the reaction [Trinitrobenzenesulfonic Acid results in increased expression of IL6 mRNA] (PMID 18200517)
- Huangqin-Tang inhibits the reaction [Trinitrobenzenesulfonic Acid results in increased expression of IL6 mRNA] (PMID 25576893)
- icilin inhibits the reaction [Trinitrobenzenesulfonic Acid results in increased expression of IL6 protein] (PMID 23596210)
- lancemaside A inhibits the reaction [Trinitrobenzenesulfonic Acid results in increased expression of IL6 protein] (PMID 19956958)
- notoginsenoside R1 inhibits the reaction [Trinitrobenzenesulfonic Acid results in increased expression of IL6 protein] (PMID 25472953)
- soyasaponin Ab inhibits the reaction [Trinitrobenzenesulfonic Acid results in increased expression of IL6 protein] (PMID 22060784)
- soyasaponin I inhibits the reaction [Trinitrobenzenesulfonic Acid results in increased expression of IL6 protein] (PMID 20923188)
- Sulfasalazine inhibits the reaction [Trinitrobenzenesulfonic Acid results in increased expression of IL6 mRNA] (PMID 25576893)
- Sulfasalazine inhibits the reaction [Trinitrobenzenesulfonic Acid results in increased expression of IL6 protein] (PMID 19956958)
- TES protein inhibits the reaction [Trinitrobenzenesulfonic Acid results in increased expression of IL6 mRNA] (PMID 39237074)
- TES protein inhibits the reaction [Trinitrobenzenesulfonic Acid results in increased expression of IL6 protein] (PMID 39237074)
- IRF1 protein results in decreased susceptibility to Trinitrobenzenesulfonic Acid (PMID 21097874)
- Curcumin inhibits the reaction [Trinitrobenzenesulfonic Acid results in increased expression of ITM2A mRNA] (PMID 18200517)
- D-JNKI-1 inhibits the reaction [Trinitrobenzenesulfonic Acid results in increased expression of and results in increased phosphorylation of JUN protein] (PMID 22427801)
- Trinitrobenzenesulfonic Acid results in increased expression of and results in increased phosphorylation of JUN protein (PMID 22427801)
- KL protein inhibits the reaction [Trinitrobenzenesulfonic Acid results in decreased expression of TRPV5 protein] (PMID 23747339)
- Curcumin inhibits the reaction [Trinitrobenzenesulfonic Acid results in increased expression of LBP mRNA] (PMID 18200517)
- Curcumin inhibits the reaction [Trinitrobenzenesulfonic Acid results in increased expression of LCN2 mRNA] (PMID 18200517)
- Curcumin inhibits the reaction [Trinitrobenzenesulfonic Acid results in increased expression of LCP1 mRNA] (PMID 18200517)
- Curcumin inhibits the reaction [Trinitrobenzenesulfonic Acid results in increased expression of LGMN mRNA] (PMID 18200517)
- Curcumin inhibits the reaction [Trinitrobenzenesulfonic Acid results in increased expression of LILRB3 mRNA] (PMID 18200517)
- Curcumin inhibits the reaction [Trinitrobenzenesulfonic Acid results in increased expression of LOX mRNA] (PMID 18200517)
- Curcumin inhibits the reaction [Trinitrobenzenesulfonic Acid results in increased expression of LYZ mRNA] (PMID 18200517)
- Curcumin inhibits the reaction [Trinitrobenzenesulfonic Acid results in increased expression of MADCAM1 mRNA] (PMID 18200517)
- sinomenine inhibits the reaction [Trinitrobenzenesulfonic Acid results in increased expression of MAF mRNA] (PMID 24066068)
- sinomenine inhibits the reaction [Trinitrobenzenesulfonic Acid results in increased expression of MAF protein] (PMID 24066068)
- Curcumin inhibits the reaction [Trinitrobenzenesulfonic Acid results in decreased expression of MAOA mRNA] (PMID 18200517)
- TES protein inhibits the reaction [Trinitrobenzenesulfonic Acid results in increased phosphorylation of MAPK8 protein] (PMID 39237074)
